# NLGN3 mutation
KEGG variant 54413v1, Homo sapiens
Type: Loss of function
Gene: NLGN3  neuroligin-3 isoform 1 precursor

[Variations]
- mutations; OmimVar: 300336

[Networks]
- IgSF CAM signaling (nt06546)

[Diseases]
- Asperger syndrome (H01882)
- Autism (H02111)

[References]
- Jamain S et al. Mutations of the X-linked genes encoding neuroligins NLGN3 and NLGN4 are associated with autism. Nat Genet 34:27-9 (2003) PMID:12669065
- Comoletti D et al. The Arg451Cys-neuroligin-3 mutation associated with autism reveals a defect in protein processing. J Neurosci 24:4889-93 (2004) PMID:15152050
